Caption: Proposed mechanism of the postanthesis day and day–night heat stress responses in BWL4444. (A) Biosynthesis pathway and (B) stress response.
Paper: Gene Expression and Proteomics Studies Suggest an Involvement of Multiple Pathways Under Day and Day–Night Combined Heat Stresses During Grain Filling in Wheat. Venkatesh Chunduri, et al. Front Plant Sci. 2021;12:660446. PMC8200777, F6
Pathway figure: Gene Expression and Proteomics Studies Suggest an Involvement of Multiple Pathways Under Day and Day–Night Combined Heat Stresses During Grain Filling in Wheat
